Ortholog: small subunit ribosomal protein S12e
KEGG ortholog K02951
Symbol: RP-S12e, RPS12

## Pathways
Ribosome (map03010)
Coronavirus disease - COVID-19 (map05171)

## Functional classification
KEGG Orthology (KO) > Brite Hierarchies > Protein families: genetic information processing > Ribosome
Ribosome > Ribosomal proteins > Eukaryotes > Small subunit
Ribosomal proteins [br01610.html] > Ribosomal proteins in prokaryotes and eukaryotes

## Genes in model organisms
Homo sapiens (human): RPS12
Mus musculus (house mouse): Rps12-ps18, Gm21571, Rps12, Gm4925, Rps12-ps11, Rps12-ps16, Rps12-ps12, Rps12-ps15, Rps12-ps13, Rps12-ps14, Rps12-ps10, Rps12-ps24
Drosophila melanogaster (fruit fly): RpS12
Caenorhabditis elegans (nematode): rps-12
Saccharomyces cerevisiae (budding yeast): RPS12
Arabidopsis thaliana (thale cress): AT1G15930, AT2G32060
Rattus norvegicus (rat): Rps12l2, Rps12l1, Rps12l12, Rps12l8, 100364427, 102555307, Rps12l11, Rps12l10, 120100003, Rps12l6, Rps12l4, Rps12l5, Rps12, Rps12l7
Danio rerio (zebrafish): rps12
Schizosaccharomyces pombe (fission yeast): rps1201, rps1202
Oryza sativa japonica (Japanese rice): 4342408, 4342771

## Cross-references
COG: COG1358
GO: 0022627

## References
Vladimirov SN et al. Characterization of the human small-ribosomal-subunit proteins by N-terminal and internal sequencing, and mass spectrometry. Eur J Biochem 239:144-9 (1996) PMID:8706699
